# Transferred to 1.17.99.7
EC 1.1.99.33
Class: Oxidoreductases > Acting on the CH-OH group of donors > With unknown physiological acceptors

Comment
Transferred entry: formate dehydrogenase (acceptor). Now EC 1.17.99.7, formate dehydrogenase (acceptor)

History
EC 1.1.99.33 created 2010, deleted 2017
